Increase, Oxidative Stress leads to N/A, Neurodegeneration
Key event relationship 3312, AOP-Wiki
Upstream event: Increase, Oxidative Stress
Downstream event: N/A, Neurodegeneration

Part of:
- Inhibition of AChE and activation of CYP2E1 leading to sensory axonal peripheral neuropathy and mortality (AOP 450)
- Neuron defect induced early behavioral change (AOP 471)